Organism: Streptococcus pneumoniae serotype 19F (strain G54)

Sub-pathway: sn-glycerol 3-phosphate from glycerol
Step 1 of 1: Glycerol kinase, gene glpK (SPG_2127), UniProt B5E3S7, EC 2.7.1.30
  glycerol + ATP = sn-glycerol 3-phosphate + ADP + H(+) [RHEA:21644]
  Regulation: Activated by phosphorylation and inhibited by fructose 1,6-bisphosphate (FBP).
  Function: Key enzyme in the regulation of glycerol uptake and metabolism. Catalyzes the phosphorylation of glycerol to yield sn-glycerol 3-phosphate.
  Evidence for the pathway: by sequence model

Pathway: glycerol degradation via glycerol kinase pathway (polyol metabolism) in Streptococcus pneumoniae serotype 19F (strain G54).
